WB:WBGene00013207
GO-CAM causal activity model. Organism: Caenorhabditis elegans.

Other statements:
- zipt-2.3 (located in gut granule (part of intestinal cell)) [direct assay: PMID 30996251]

Gene products: zipt-2.3